leucyl-alanine
Homo sapiens, Comparative Toxicogenomics Database, MeSH C470014

Effects on cell and tissue processes:
- [sodium arsenite affects amino acid metabolic process] which results in increased abundance of leucyl-alanine, in Hep G2 Cells (PMID 38734222)
